One subsystem of iYS1720, a genome-scale metabolic model of Salmonella pan-reactome: 41 reactions and 14 genes.

- FAD + Stearoyl-CoA (n-C18:0CoA) ⇌ FADH2 + Trans-Octadec-2-enoyl-CoA in the cytosol. Acyl-CoA dehydrogenase (octadecanoyl-CoA), encoded by YafH.
- (S)-3-Hydroxyoctadecanoyl-CoA ⇌ H2O + Trans-Octadec-2-enoyl-CoA in the cytosol. 3-hydroxyacyl-CoA dehydratase (3-hydroxyoctadecanoyl-CoA) (EC 4.2.1.134, 4.2.1.17), encoded by FadB or YfcX.
- (S)-3-Hydroxybutanoyl-CoA + NAD+ → Acetoacetyl-CoA + H+ + NADH in the cytosol. 3-hydroxyacyl-CoA dehydrogenase (acetoacetyl-CoA) (EC 1.1.1.35), encoded by FadB or YfcX.
- Acetoacetyl-CoA + CoA → 2 Acetyl-CoA in the cytosol. 3-ketoacyl-CoA thiolase (EC 2.3.1.9), encoded by YfcY or FadA.
- Acetyl-CoA + ATP + Bicarbonate → ADP + H+ + Malonyl CoA + Phosphate in the cytosol. Acetyl-CoA carboxylase (EC 6.4.1.2), encoded by AccA and AccD and AccB and AccC.
- Acyl carrier protein + Malonyl CoA ⇌ CoA + Malonyl-[acyl-carrier protein] in the cytosol. Malonyl-CoA-ACP transacylase (EC 2.3.1.85, 2.3.1.86, 2.3.1.0, 2.3.1.39, 2.3.1.-), encoded by AcpP and FabD.
- Acetyl-ACP + H+ + Malonyl-[acyl-carrier protein] → Acyl carrier protein + Acetoacetyl-ACP + CO2 in the cytosol. Beta-ketoacyl-ACP synthase (EC 2.3.1.180, 2.3.1.85, 2.3.1.86, 2.3.1.179, 2.3.1.-, 2.3.1.41), encoded by FabB or FabF.
- Acyl carrier protein + Acetyl-CoA ⇌ Acetyl-ACP + CoA in the cytosol. Acetyl-CoA ACP transacylase (EC 2.3.1.180, 2.3.1.85, 2.3.1.86, 2.3.1.179, 2.3.1.-, 2.3.1.38, 2.3.1.41), encoded by AcpP and FabH.
- Acetyl-CoA + H+ + Malonyl-[acyl-carrier protein] → Acetoacetyl-ACP + CO2 + CoA in the cytosol. Beta-ketoacyl-ACP synthase (2) (EC 2.3.1.180), encoded by FabH.
- H+ + Malonyl-[acyl-carrier protein] → Acetyl-ACP + CO2 in the cytosol. Malonyl-ACP decarboxylase (EC 4.1.1.87), encoded by FabB.
- (S)-3-Hydroxyhexanoyl-CoA + NAD+ → 3-Oxohexanoyl-CoA + H+ + NADH in the cytosol. 3-hydroxyacyl-CoA dehydrogenase (3-oxohexanoyl-CoA) (EC 1.1.1.35, 1.1.1.211), encoded by FadB or YfcX.
- 3-Oxohexanoyl-CoA + CoA → Acetyl-CoA + Butanoyl-CoA in the cytosol. 3-ketoacyl-CoA thiolase, encoded by FadA or YfcY.
- Butanoyl-CoA + FAD ⇌ Crotonoyl-CoA + FADH2 in the cytosol. Acyl-CoA dehydrogenase (butanoyl-CoA) (EC 1.3.99.3, 1.3.8.1, 1.3.99.-, 1.3.3.6, 1.3.8.7), encoded by YafH.
- (S)-3-Hydroxybutanoyl-CoA ⇌ Crotonoyl-CoA + H2O in the cytosol. 3-hydroxyacyl-CoA dehydratase (3-hydroxybutanoyl-CoA) (EC 4.2.1.150, 4.2.1.17, 4.2.1.55), encoded by FadB or YfcX.
- (S)-3-Hydroxyoctanoyl-CoA + NAD+ → 3-Oxooctanoyl-CoA + H+ + NADH in the cytosol. 3-hydroxyacyl-CoA dehydrogenase (3-oxooctanoyl-CoA) (EC 1.1.1.35, 1.1.1.211), encoded by YfcX or FadB.
- 3-Oxooctanoyl-CoA + CoA → Acetyl-CoA + Hexanoyl-CoA (n-C6:0CoA) in the cytosol. 3-ketoacyl-CoA thiolase, encoded by YfcY or FadA.
- FAD + Hexanoyl-CoA (n-C6:0CoA) ⇌ FADH2 + Trans-Hex-2-enoyl-CoA in the cytosol. Acyl-CoA dehydrogenase (hexanoyl-CoA) (EC 1.3.99.3), encoded by YafH.
- (S)-3-Hydroxyhexanoyl-CoA ⇌ H2O + Trans-Hex-2-enoyl-CoA in the cytosol. 3-hydroxyacyl-CoA dehydratase (3-hydroxyhexanoyl-CoA) (EC 4.2.1.17, 4.2.1.74), encoded by FadB or YfcX.
- (S)-3-Hydroxydecanoyl-CoA + NAD+ → 3-Oxodecanoyl-CoA + H+ + NADH in the cytosol. 3-hydroxyacyl-CoA dehydrogenase (3-oxodecanoyl-CoA) (EC 1.1.1.35, 1.1.1.211), encoded by FadB or YfcX.
- 3-Oxodecanoyl-CoA + CoA → Acetyl-CoA + Octanoyl-CoA (n-C8:0CoA) in the cytosol. 3-ketoacyl-CoA thiolase, encoded by YfcY or FadA.
- FAD + Octanoyl-CoA (n-C8:0CoA) ⇌ FADH2 + Trans-Oct-2-enoyl-CoA in the cytosol. Acyl-CoA dehydrogenase (octanoyl-CoA) (EC 1.3.99.3, 1.3.99.-, 1.3.3.6, 1.3.8.8, 1.3.8.7), encoded by YafH.
- (S)-3-Hydroxyoctanoyl-CoA ⇌ H2O + Trans-Oct-2-enoyl-CoA in the cytosol. 3-hydroxyacyl-CoA dehydratase (3-hydroxyoctanoyl-CoA) (EC 4.2.1.17, 4.2.1.74), encoded by YfcX or FadB.
- (S)-3-Hydroxydodecanoyl-CoA + NAD+ → 3-Oxododecanoyl-CoA + H+ + NADH in the cytosol. 3-hydroxyacyl-CoA dehydrogenase (3-oxododecanoyl-CoA) (EC 1.1.1.35, 1.1.1.211), encoded by FadB or YfcX.
- 3-Oxododecanoyl-CoA + CoA → Acetyl-CoA + Decanoyl-CoA (n-C10:0CoA) in the cytosol. 3-ketoacyl-CoA thiolase, encoded by YfcY or FadA.
- Decanoyl-CoA (n-C10:0CoA) + FAD ⇌ Trans-Dec-2-enoyl-CoA + FADH2 in the cytosol. Acyl-CoA dehydrogenase (decanoyl-CoA) (EC 1.3.99.3), encoded by YafH.
- (S)-3-Hydroxydecanoyl-CoA ⇌ Trans-Dec-2-enoyl-CoA + H2O in the cytosol. 3-hydroxyacyl-CoA dehydratase (3-hydroxydecanoyl-CoA) (EC 4.2.1.17, 4.2.1.74), encoded by FadB or YfcX.
- (S)-3-Hydroxytetradecanoyl-CoA + NAD+ → 3-Oxotetradecanoyl-CoA + H+ + NADH in the cytosol. 3-hydroxyacyl-CoA dehydrogenase (3-oxotetradecanoyl-CoA) (EC 1.1.1.35, 1.1.1.211), encoded by FadB or YfcX.
- 3-Oxotetradecanoyl-CoA + CoA → Acetyl-CoA + Dodecanoyl-CoA (n-C12:0CoA) in the cytosol. 3-ketoacyl-CoA thiolase, encoded by FadA or YfcY.
- Dodecanoyl-CoA (n-C12:0CoA) + FAD ⇌ Trans-Dodec-2-enoyl-CoA + FADH2 in the cytosol. Acyl-CoA dehydrogenase (dodecanoyl-CoA) (EC 1.3.99.3, 1.3.99.-, 1.3.3.6, 1.3.8.8, 1.3.8.7), encoded by YafH.
- (S)-3-Hydroxydodecanoyl-CoA ⇌ Trans-Dodec-2-enoyl-CoA + H2O in the cytosol. 3-hydroxyacyl-CoA dehydratase (3-hydroxydodecanoyl-CoA) (EC 4.2.1.17, 4.2.1.74), encoded by FadB or YfcX.
- (S)-3-Hydroxyhexadecanoyl-CoA + NAD+ → 3-Oxohexadecanoyl-CoA + H+ + NADH in the cytosol. 3-hydroxyacyl-CoA dehydrogenase (3-oxohexadecanoyl-CoA) (EC 1.1.1.35, 1.1.1.211), encoded by FadB or YfcX.
- 3-Oxohexadecanoyl-CoA + CoA → Acetyl-CoA + Tetradecanoyl-CoA (n-C14:0CoA) in the cytosol. 3-ketoacyl-CoA thiolase, encoded by FadA or YfcY.
- FAD + Tetradecanoyl-CoA (n-C14:0CoA) ⇌ FADH2 + Trans-Tetradec-2-enoyl-CoA in the cytosol. Acyl-CoA dehydrogenase (tetradecanoyl-CoA) (EC 1.3.99.3, 1.3.8.9, 1.3.99.-, 1.3.3.6, 1.3.8.8, 1.3.8.7), encoded by YafH.
- (S)-3-Hydroxytetradecanoyl-CoA ⇌ H2O + Trans-Tetradec-2-enoyl-CoA in the cytosol. 3-hydroxyacyl-CoA dehydratase (3-hydroxytetradecanoyl-CoA) (EC 4.2.1.17, 4.2.1.74), encoded by FadB or YfcX.
- (S)-3-Hydroxyoctadecanoyl-CoA + NAD+ → 3-Oxooctadecanoyl-CoA + H+ + NADH in the cytosol. 3-hydroxyacyl-CoA dehydrogenase (3-oxooctadecanoyl-CoA) (EC 1.1.1.35), encoded by FadB or YfcX.
- 3-Oxooctadecanoyl-CoA + CoA → Acetyl-CoA + Palmitoyl-CoA (n-C16:0CoA) in the cytosol. Acetyl-CoA acyltransferase (hexadecanoyl-CoA), (r), encoded by FadA or YfcY.
- FAD + Palmitoyl-CoA (n-C16:0CoA) ⇌ FADH2 + Trans-Hexadec-2-enoyl-CoA in the cytosol. Acyl-CoA dehydrogenase (hexadecanoyl-CoA) (EC 1.3.99.3, 1.3.8.9, 1.3.99.-, 1.3.3.6, 1.3.8.8, 1.3.8.7), encoded by YafH.
- (S)-3-Hydroxyhexadecanoyl-CoA ⇌ H2O + Trans-Hexadec-2-enoyl-CoA in the cytosol. 3-hydroxyacyl-CoA dehydratase (3-hydroxyhexadecanoyl-CoA) (EC 4.2.1.17, 4.2.1.74), encoded by FadB or YfcX.
- Hexadecenoyl-CoA (n-C16:1CoA) → Trans-Hexadec-2-enoyl-CoA in the cytosol. 3-cis-2-trans-enoyl-CoA isomerase (EC 5.3.3.8), encoded by FadB.
- Octadecenoyl-CoA (n-C18:1CoA) → Trans-Octadec-2-enoyl-CoA in the cytosol. 3-cis-2-trans-enoyl-CoA isomerase (EC 5.3.3.8), encoded by FadB.
- Tetradecenoyl-CoA (n-C14:1CoA) → Trans-Tetradec-2-enoyl-CoA in the cytosol. 3-cis-2-trans-enoyl-CoA isomerase (EC 5.3.3.8), encoded by FadB.

Genes: AccA, AccD, AccB, AccC, YafH, AcpP, FabH, FadB, YfcX, FabB, FabF, YfcY, FadA, FabD

Subsystem: Membrane Lipid Metabolism